Curated lipid reactions of one Homo sapiens enzyme (SwissLipids):

- H2O + 1,2-diacyl-sn-glycero-3-phospho-1D-myo-inositol-4,5-bisphosphate => 1D-myo-inositol 1,4,5-trisphosphate + 1,2-diacyl-sn-glycerol + H+ [RHEA:33180]

The entry described above is PLCD3 (1-phosphatidylinositol 4,5-bisphosphate phosphodiesterase delta-3, Q8N3E9), Homo sapiens.